An enzyme

Reaction:
ATP + phenol + H2O = AMP + phenyl phosphate + phosphate

Reactions in KEGG:
Phenol + ATP + H2O <=> Phenolic phosphate + AMP + Orthophosphate (R05625)

Substrates:
ATP; phenol; H2O

Products:
AMP; phenyl phosphate; phosphate

Pathways:
Aminobenzoate degradation (map00627)
Microbial metabolism in diverse environments (map01120)

This enzyme is phenol phosphorylase.
EC 2.7.1.238
Class: Transferases > Transferring phosphorus-containing groups > Phosphotransferases with an alcohol group as acceptor
Systematic name: ATP:phenol phosphotransferase (AMP-forming)
Also called: phenylphosphate synthase

Comment:
The enzyme, characterized from the bacterium Thauera aromatica, catalyses the first step in an anaerobic phenol degradation pathway. The enzyme, composed of three subunits, transfers the beta-phosphoryl from ATP to phenol, forming phenyl phosphate, AMP, and phosphate [1]. During catalysis a diphosphoryl group is transferred from ATP to a histidine residue in one of the enzyme's subunits, from which phosphate is cleaved to render the reaction unidirectional. The remaining histidine phosphate subsequently serves as the actual phosphorylation agent [2].

Orthologs:
phenol phosphorylase subunit alpha (ppsA, K25936)
phenol phosphorylase subunit delta gamma (ppsC, K25938)
phenol phosphorylase subunit beta (ppsB, K25937)

History:
EC 2.7.1.238 created 2022

References:
Schmeling S et al. Phenylphosphate synthase: a new phosphotransferase catalyzing the first step in anaerobic phenol metabolism in Thauera aromatica. J Bacteriol 186:8044-57 (2004) PMID:15547277
Narmandakh A et al. Phosphorylation of phenol by phenylphosphate synthase: role of histidine phosphate in catalysis. J Bacteriol 188:7815-22 (2006) PMID:16980461
